Saccharomyces cerevisiae S288C: transport reactions (part 2 of 2)

Source: YeastPathways

Reactions (part 2 of 2):
- maltose [out] + H+ [out] => maltose [in] + H+ [in] (TRANS-RXN-245; location: plasma membrane (sensu Fungi))
   enzyme: maltose:proton symporter, encoded by MPH3 (YJR160C), MPH2 (YDL247W)
   enzyme: MALT maltose permease, encoded by MAL31 (YBR298C); evidence: computational
- ATP [in] + glucosyl-oleandomycin [in] + H2O [in] => ADP [in] + glucosyl-oleandomycin [out] + phosphate [in] + H+ [in] (EC 7.6.2.2; TRANS-RXN-220)
   enzyme: Pleiotropic Drug Resistance, encoded by PDR8 (YLR266C)
- Ca2+ [in] + ATP [in] + H2O [in] => Ca2+ [out] + ADP [in] + phosphate [in] + H+ [in] (EC 7.2.2.10; TRANS-RXN-194; location: out to in, plasma membrane (sensu Fungi), vacuolar membrane, Golgi cisterna membrane, rough endoplasmic reticulum membrane)
   enzyme: P-type calcium transporter, encoded by SPF1 (YEL031W)
   enzyme: Ca2+-exporting  ATPase, encoded by PMC1 (YGL006W)
   enzyme: P-type Ca2+ transporter, encoded by PMR1 (YGL167C)
- Cu2+ [in] + ATP [in] + H2O [in] => Cu2+ [out] + ADP [in] + phosphate [in] + H+ [in] (EC 7.2.2.9; TRANS-RXN-178; location: out to in, endocytic vesicle lumen to cytosol)
   enzyme: P-type Cu2+ transporter, encoded by CCC2 (YDR270W)
- H+ [out] + uracil [out] <=> H+ [in] + uracil [in] (TRANS-RXN-132; location: plasma membrane (sensu Fungi))
   enzyme: uracil permease, encoded by FUR4 (YBR021W); evidence: computational
- 3 H+ [out] + 2 Na+ [in] <=> 2 Na+ [out] + 3 H+ [in] (TRANS-RXN-130; location: out to in, plasma membrane (sensu Fungi), vacuolar membrane)
   enzyme: Na+:H+ antiporter, encoded by VNX1 (YNL321W)
   enzyme: Na+/H+ antiporter, encoded by NHX1 (YDR456W), NHA1 (YLR138W)
- H+ [out] + cytosine [out] => H+ [in] + cytosine [in] (TRANS-RXN-116; location: out to in, plasma membrane (sensu Fungi))
   enzyme: cytosine:proton symport, encoded by FCY2 (YER056C)
- H+ [out] + phosphate [out] <=> H+ [in] + phosphate [in] (TRANS-RXN-114; location: cytosol to mitochondrial lumen, plasma membrane (sensu Fungi))
   enzyme: phosphate:proton symporter, encoded by GIT1 (YCR098C)
   enzyme: phosphate:proton symporter, encoded by PHO84 (YML123C); evidence: experimental, PMID 7851439
- H+ [out] + uridine [out] <=> H+ [in] + uridine [in] (TRANS-RXN-108I; location: plasma membrane (sensu Fungi))
   enzyme: uridine permease, encoded by FUI1 (YBL042C); evidence: computational
- L-arginine [out] <=> L-arginine [in] (RXN66-448; location: plasma membrane (sensu Fungi), vacuolar membrane)
   enzyme: L-arginine transporter, encoded by YPQ1 (YOL092W), YHC3 (YJL059W)
- L-leucine [out] => L-leucine [in] (RXN66-447; location: plasma membrane (sensu Fungi))
   enzyme: leucine/isoleucine/valine transporter, encoded by BAP2 (YBR068C); evidence: computational
- selenite [in] + H+ [out] => selenite [out] + H+ [in] (RXN3O-9967; location: plasma membrane (sensu Fungi), vesicle membrane)
   enzyme: selenite:proton antiporter, encoded by SSU1 (YPL092W); evidence: experimental, PMID 37098949
- L-serine [out] => L-serine [in] (RXN3O-9959; location: plasma membrane (sensu Fungi), cytosol to mitochondrial lumen, vacuolar membrane)
   enzyme: x, encoded by FSF1 (YOR271C)
- sulfoacetate [out] + H+ [out] => sulfoacetate [in] + H+ [in] (RXN3O-9958; location: plasma membrane (sensu Fungi))
   enzyme: sulfoacetate:proton symporter, encoded by YIL166C
- L-cysteate [out] + H+ [out] => L-cysteate [in] + H+ [in] (RXN3O-9957; location: plasma membrane (sensu Fungi))
   enzyme: L-cysteate:proton symporter, encoded by YIL166C
- isethionate [out] + H+ [out] => isethionate [in] + H+ [in] (RXN3O-9956; location: plasma membrane (sensu Fungi))
   enzyme: isethionate:proton symporter, encoded by YIL166C
- taurine [out] + H+ [out] => taurine [in] + H+ [in] (RXN3O-9955; location: plasma membrane (sensu Fungi))
   enzyme: taurine:proton symporter, encoded by YIL166C
- thiosulfate [out] + H+ [out] => thiosulfate [in] + H+ [in] (RXN3O-9954; location: plasma membrane (sensu Fungi))
   enzyme: thiosulfate:proton symporter, encoded by YIL166C
- sulfite [out] + H+ [out] => sulfite [in] + H+ [in] (RXN3O-9953; location: plasma membrane (sensu Fungi))
   enzyme: sulfite:proton symporter, encoded by YIL166C
- methyl α-D-glucoside [out] + H+ [out] => methyl α-D-glucoside [in] + H+ [in] (RXN3O-9952; location: plasma membrane (sensu Fungi))
   enzyme: methyl α-D-glucoside:proton symporter, encoded by MPH3 (YJR160C), MPH2 (YDL247W)
- maltotriose [out] + H+ [out] => maltotriose [in] + H+ [in] (RXN3O-9951; location: plasma membrane (sensu Fungi))
   enzyme: maltotriose:proton symporter, encoded by MPH3 (YJR160C), MPH2 (YDL247W)
- N-carbamoyl-L-aspartate [out] + H+ [out] => N-carbamoyl-L-aspartate [in] + H+ [in] (RXN3O-9950; location: out to in, plasma membrane (sensu Fungi))
   enzyme: N-carbamoyl-L-aspartate:proton symporter, encoded by DAL5 (YJR152W)
- allantoate [out] + H+ [out] => allantoate [in] + H+ [in] (RXN3O-9949; location: out to in, plasma membrane (sensu Fungi))
   enzyme: allantoate:proton symporter, encoded by DAL5 (YJR152W)
- biotin [out] + H+ [out] => biotin [in] + H+ [in] (RXN3O-9948; location: out to in, plasma membrane (sensu Fungi))
   enzyme: x, encoded by VHT1 (YGR065C)
- Ca2+ [out] + H+ [in] => Ca2+ [in] + H+ [out] (RXN3O-9946; location: out to in, plasma membrane (sensu Fungi), vacuolar membrane)
   enzyme: calcium:proton antiporter, encoded by VCX1 (YDL128W)
- nicotinate [out] + H+ [out] => nicotinate [in] + H+ [in] (RXN3O-9942; location: out to in, plasma membrane (sensu Fungi))
   enzyme: nicotinate:proton symporter, encoded by TNA1 (YGR260W)
- ATP [in] + a factor [in] + H2O [in] => ADP [in] + a factor [out] + phosphate [in] + H+ [in] (EC 7.6.2; RXN3O-9941; location: out to in, plasma membrane (sensu Fungi))
   enzyme: ABC-type a factor exporter, encoded by STE6 (YKL209C)
- sulfite [in] + H+ [out] => sulfite [out] + H+ [in] (RXN3O-9940; location: plasma membrane (sensu Fungi), vesicle membrane)
   enzyme: sulfite:proton antiporter, encoded by SSU1 (YPL092W)
- Mn2+ [out] + H+ [out] => Mn2+ [in] + H+ [in] (RXN3O-9939; location: out to in, plasma membrane (sensu Fungi), vacuolar membrane)
   enzyme: manganese:proton symporter, encoded by SMF2 (YHR050W)
   enzyme: manganese(II) symporter, encoded by SMF1 (YOL122C)
- fluconazole [in] + H+ [out] => fluconazole [out] + H+ [in] (RXN3O-9934; location: plasma membrane (sensu Fungi), vesicle membrane)
   enzyme: fluconazole:proton antiporter, encoded by AZR1 (YGR224W)
- 10-N-nonyl acridine orange [in] + H+ [out] => 10-N-nonyl acridine orange [out] + H+ [in] (RXN3O-9933; location: plasma membrane (sensu Fungi), vesicle membrane)
   enzyme: 10-N-nonyl acridine orange:proton antiport, encoded by SGE1 (YPR198W)
- spermine [out] + H+ [in] <=> spermine [in] + H+ [out] (RXN3O-9930; location: plasma membrane (sensu Fungi), vacuolar membrane)
   enzyme: spermine:proton antiporter, encoded by TPO4 (YOR273C), TPO1 (YLL028W), TPO2 (YGR138C), TPO3 (YPR156C)
- Cu2+ [in] + H+ [out] => Cu2+ [out] + H+ [in] (RXN3O-9929; location: plasma membrane (sensu Fungi))
   enzyme: copper:proton antiporter, encoded by QDR2 (YIL121W)
- Mn2+ [in] + ATP [in] + H2O [in] => Mn2+ [out] + ADP [in] + phosphate [in] + H+ [in] (EC 7.2.2; RXN3O-9927; location: out to in, plasma membrane (sensu Fungi), vacuolar membrane, Golgi cisterna membrane)
   enzyme: P-type Mn2+ transporter, encoded by PMR1 (YGL167C)
- a drug [in] + ATP [in] + H2O [in] => a drug [out] + ADP [in] + phosphate [in] + H+ [in] (EC 7.6.2; RXN3O-9923; location: out to in, plasma membrane (sensu Fungi))
   enzyme: ATP-type multidrug transporter, encoded by PDR15 (YDR406W)
   enzyme: ABC-type multidrug transporter, encoded by SNQ2 (YDR011W)
   enzyme: x, encoded by PDR5 (YOR153W)
- a carboxylate [in] + ATP [in] + H2O [in] => ADP [in] + a carboxylate [out] + phosphate [in] + H+ [in] (EC 7.6.2; RXN3O-9922; location: out to in, plasma membrane (sensu Fungi))
   enzyme: ABC-type weak acid exporter, encoded by PDR12 (YPL058C)
- ATP [in] + a sterol [out] + H2O [in] => ADP [in] + a sterol [in] + phosphate [in] + H+ [in] (EC 7.6.2; RXN3O-9921; location: out to in, plasma membrane (sensu Fungi))
   enzyme: ABC-type sterol importer, encoded by PDR11 (YIL013C)
   enzyme: ATP-binding cassette sterol transporter, encoded by AUS1 (YOR011W); evidence: computational
- allantoin [out] + H+ [out] => allantoin [in] + H+ [in] (RXN3O-9920; location: out to in, plasma membrane (sensu Fungi))
   enzyme: allantoin:proton symporter, encoded by DAL4 (YIR028W)
- pyridoxine [out] + H+ [out] => pyridoxine [in] + H+ [in] (RXN3O-9919; location: out to in, plasma membrane (sensu Fungi))
   enzyme: pyridoxine:proton symporter, encoded by TPN1 (YGL186C); evidence: experimental, PMID 12649274
- a long-chain fatty acyl-CoA [out] + ATP [in] + H2O [in] => a long-chain fatty acyl-CoA [in] + ADP [in] + phosphate [in] + H+ [in] (EC 7.6.2; RXN3O-9916; location: out to in, vacuolar membrane, cytosol to mitochondrial lumen, peroxisomal membrane)
   enzyme: ABC-type long-chain fatty-acyl-CoA transporter, gene not recorded (protein CPX-1730)
- a peptide [in] + ATP [in] + H2O [in] => a peptide [out] + ADP [in] + phosphate [in] + H+ [in] (EC 7.6.2; RXN3O-9915; location: out to in, vacuolar membrane, cytosol to mitochondrial lumen)
   enzyme: ABC-type peptide transporter, encoded by MDL1 (YLR188W)
- S-adenosyl-L-methionine [out] + H+ [out] => S-adenosyl-L-methionine [in] + H+ [in] (RXN3O-9911; location: plasma membrane (sensu Fungi), vacuolar membrane)
   enzyme: S-adenosylmethionine:proton symporter, encoded by SAM3 (YPL274W); evidence: computational
- S-methyl-L-methionine [out] + H+ [out] => S-methyl-L-methionine [in] + H+ [in] (RXN3O-9910; location: plasma membrane (sensu Fungi), vacuolar membrane)
   enzyme: S-methylmethionine:proton symporter, encoded by MMP1 (YLL061W)
- L-arginine [out] + H+ [out] => L-arginine [in] + H+ [in] (RXN3O-9909; location: plasma membrane (sensu Fungi), vacuolar membrane)
   enzyme: L-arginine:proton symporter, encoded by CAN1 (YEL063C), ALP1 (YNL270C); evidence: computational
- L-lysine [out] + H+ [out] => L-lysine [in] + H+ [in] (RXN3O-9908; location: plasma membrane (sensu Fungi), vacuolar membrane)
   enzyme: L-lysine:proton symporter, encoded by LYP1 (YNL268W)
   enzyme: L-lysine:proton symport, encoded by ALP1 (YNL270C); evidence: computational
- selenite [out] + H+ [out] => selenite [in] + H+ [in] (RXN3O-9906; location: out to in, plasma membrane (sensu Fungi))
   enzyme: selenite:proton symporter, encoded by JEN1 (YKL217W)
- myo-inositol [out] => myo-inositol [in] (RXN3O-9905; location: out to in, plasma membrane (sensu Fungi))
   enzyme: myo-inositol transporter, encoded by ITR1 (YDR497C), ITR2 (YOL103W)
- xylitol [out] <=> xylitol [in] (RXN3O-9904; location: plasma membrane (sensu Fungi))
   enzyme: glycerol uptake/efflux facilitator protein FPS1, gene not recorded; evidence: experimental, PMID 23475614
   enzyme: xylitol uniporter, encoded by HXT15 (YDL245C)
- miltefosine [in] => miltefosine [out] (RXN3O-9903; location: out to in, plasma membrane (sensu Fungi))
   enzyme: miltefosine exporter, encoded by HXT13 (YEL069C)
- D-sorbitol [out] => D-sorbitol [in] (RXN3O-9902; location: out to in, plasma membrane (sensu Fungi))
   enzyme: D-sorbitol uniporter, encoded by HXT17 (YNR072W), HXT16 (YJR158W), HXT15 (YDL245C)
   enzyme: D-sorbiitol uniporter, encoded by HXT13 (YEL069C)
- D-mannitol [out] => D-mannitol [in] (RXN3O-9901; location: out to in, plasma membrane (sensu Fungi))
   enzyme: D-mannitol uniporter, encoded by HXT17 (YNR072W), HXT16 (YJR158W), HXT15 (YDL245C), HXT13 (YEL069C)
- D-fructose [out] => D-fructose [in] (RXN3O-9900; location: out to in, plasma membrane (sensu Fungi))
   enzyme: fructose transporter, encoded by SNF3 (YDL194W)
   enzyme: D-fructose uniporter, encoded by HXT11 (YOL156W)
- D-mannose [out] => D-mannose [in] (RXN3O-9899; location: out to in, plasma membrane (sensu Fungi))
   enzyme: mannose transporter, encoded by SNF3 (YDL194W)
   enzyme: D-mannose uniporter, encoded by HXT11 (YOL156W)
   enzyme: low-affinity glucose/mannose transporter HXT1, encoded by HXT1 (YHR094C)
- D-glucose [out] => D-glucose [in] (RXN3O-9898; location: out to in, plasma membrane (sensu Fungi))
   enzyme: glucose transporter, encoded by SNF3 (YDL194W), RGT2 (YDL138W)
   enzyme: D-glucose uniporter, encoded by HXT11 (YOL156W), HXT7 (YDR342C), HXT6 (YDR343C), HXT5 (YHR096C), HXT4 (YHR092C), HXT3 (YDR345C), HXT2 (YMR011W)
- D-galactose [out] => D-galactose [in] (RXN3O-9897; location: out to in, plasma membrane (sensu Fungi))
   enzyme: D-galactose uniporter, encoded by HXT11 (YOL156W), GAL2 (YLR081W)
- 2 1-(sn-glycero-3-phospho)-1D-myo-inositol [out] + H+ [out] => 2 1-(sn-glycero-3-phospho)-1D-myo-inositol [in] + H+ [in] (RXN3O-9892; location: plasma membrane (sensu Fungi))
   enzyme: glycerophosphoinositol:proton symporter, encoded by GIT1 (YCR098C)
- 2 sn-glycero-3-phosphocholine [out] + H+ [out] => 2 sn-glycero-3-phosphocholine [in] + H+ [in] (RXN3O-9891; location: plasma membrane (sensu Fungi))
   enzyme: glycerophosphocholine:proton symporter, encoded by GIT1 (YCR098C)
- 2 glutathione [in] + H+ [out] => 2 glutathione [out] + H+ [in] (RXN3O-9890; location: out to in, plasma membrane (sensu Fungi), vacuolar membrane)
   enzyme: glutathione:proton antiporter, encoded by GEX2 (YKR106W), GEX1 (YCL073C)
- Cu+ [out] + H+ [out] => Cu+ [in] + H+ [in] (RXN3O-9889; location: out to in, plasma membrane (sensu Fungi))
   enzyme: high-affinity Cu(I) transporter, encoded by CTR1 (YPR124W)
   enzyme: low-affinity Cu(I) transporter, encoded by FET4 (YMR319C)
- hypoxanthine [out] + H+ [out] => hypoxanthine [in] + H+ [in] (RXN3O-9886; location: out to in, plasma membrane (sensu Fungi))
   enzyme: hypoxanthine:proton symport, encoded by FCY2 (YER056C)
- guanine [out] + H+ [out] => guanine [in] + H+ [in] (RXN3O-9885; location: out to in, plasma membrane (sensu Fungi))
   enzyme: guanine:proton symport, encoded by FCY2 (YER056C)
- ATP [in] + H2O [in] + Li+ [in] => ADP [in] + phosphate [in] + Li+ [out] + H+ [in] (EC 7.2.2.3; RXN3O-9883; location: out to in, plasma membrane (sensu Fungi))
   enzyme: P-type Li+ transporter, encoded by ENA1 (YDR040C); evidence: experimental, PMID 7727500, 1657642
- D-or-L-serine [out] + H+ [out] => D-or-L-serine [in] + H+ [in] (RXN3O-9880; location: plasma membrane (sensu Fungi), vacuolar membrane)
   enzyme: L-serine permease, encoded by DIP5 (YPL265W); evidence: computational
- H+ [in] + Co2+ [out] => H+ [out] + Co2+ [in] (RXN3O-9878; location: plasma membrane (sensu Fungi), vacuolar membrane)
   enzyme: Co2+/H+ antiporter, encoded by COT1 (YOR316C); evidence: computational
- L-canavanine [out] + H+ [out] => L-canavanine [in] + H+ [in] (RXN3O-9877; location: plasma membrane (sensu Fungi))
   enzyme: L-cavanine:proton symporter, encoded by CAN1 (YEL063C); evidence: computational
- taurocholate [in] + ATP [in] + H2O [in] => taurocholate [out] + ADP [in] + phosphate [in] + H+ [in] (EC 7.6.2; RXN3O-9862; location: out to in, vacuolar membrane)
   enzyme: taurocholate transport, encoded by YBT1 (YLL048C); evidence: experimental, PMID 19946134
- ammonium [out] + H+ [in] <=> ammonium [in] + H+ [out] (RXN3O-9859; location: plasma membrane (sensu Fungi))
   enzyme: ammonium:proton antiporter, encoded by YOR378W
   enzyme: putative ammonium permease, encoded by ATO3 (YDR384C); evidence: computational
- acetate [in] + H+ [out] => acetate [out] + H+ [in] (RXN3O-9858; location: plasma membrane (sensu Fungi))
   enzyme: acetate/H+ antiporter, encoded by YMR279C, ATR1 (YML116W); evidence: computational
   enzyme: putative acetate permease, encoded by ATO3 (YDR384C); evidence: computational
- L-lysine [in] => L-lysine [out] (RXN3O-9837; location: vacuolar membrane, extracellular space to cytosol)
   enzyme: L-lysine transporter, encoded by YPQ1 (YOL092W), RTC2 (YBR147W)
   enzyme: lysine transporter, encoded by ATG22 (YCL038C); evidence: computational
- 2 chloride [out] + H+ [in] <=> 2 chloride [in] + H+ [out] (RXN0-2501; location: out to in, plasma membrane (sensu Fungi), Golgi cisterna membrane)
   enzyme: chloride:proton antiporter, encoded by GEF1 (YJR040W)
- Fe2+ [out] + H+ [out] <=> Fe2+ [in] + H+ [in] (RXN0-2421; location: out to in, plasma membrane (sensu Fungi), vacuolar membrane)
   enzyme: iron(II):proton symporter, encoded by SMF3 (YLR034C)
   enzyme: high affinity Fe(II) transporter, encoded by FTH1 (YBR207W)
   enzyme: low-affinity Fe(II) transporter, encoded by FET4 (YMR319C)
   enzyme: high-affinity iron permease, encoded by FTR1 (YER145C)
- L-cysteine [in] => L-cysteine [out] (RXN0-1924; location: plasma membrane (sensu Fungi))
   enzyme: cysteine transporter, encoded by BAP3 (YDR046C); evidence: computational
- Mn2+ [out] <=> Mn2+ [in] (RXN0-16; location: Golgi cisterna membrane, plasma membrane (sensu Fungi))
   enzyme: Mn2+ transporter, encoded by HIP1 (YGR191W), ATX2 (YOR079C)
- Zn2+ [out] <=> Zn2+ [in] (RXN0-12; location: out to in, rough endoplasmic reticulum membrane, plasma membrane (sensu Fungi), vacuolar membrane)
   enzyme: zinc transporter, encoded by ZRT3 (YKL175W), ZRT2 (YLR130C), ZRT1 (YGL255W), YKE4 (YIL023C)
   enzyme: vacuolar zinc transporter, encoded by ZRC1 (YMR243C)
   enzyme: Zn2+ transporter, gene not recorded
- arsenate [out] + Na+ [out] => arsenate [in] + Na+ [in] (RXN-22325)
   enzyme: arsenate:sodium symporter, encoded by PHO87 (YCR037C); evidence: experimental, PMID 8598055
- ATP [in] + arsenic triglutathione [in] + H2O [in] => ADP [in] + arsenic triglutathione [out] + phosphate [in] + H+ [in] (EC 7.6.2.3; RXN-22320)
   enzyme: ATP-dependent vacuolar transporter YCF1, encoded by YCF1 (YDR135C); evidence: experimental, PMID 10220408. Note: Saccharomyces cerevisiae has two independent transport systems for the removal of arsenite from the cytosol. ARR3 is a plasma membrane transporter that confers resistance to arsenite by arsenite extrusion from the cells. YCF1, a member of the ABC transporter superfamily, catalyzes the ATP-driven uptake of As(III) into the vacuole, also producing resistance to arsenite. Vacuolar accumulation requires a reductant such as glutathione, suggesting that the substrate is the glutathione conjugate, arsenic triglutathione. Disruption of either the ARR3 or YCF1 gene results in sensitivity to arsenite and disruption of both genes produces additive hypersensitivity [PMID 10220408].
- ATP [in] + an oligomycin [in] + H2O [in] => ADP [in] + phosphate [in] + an oligomycin [out] (EC 7.6.2.2; RXN-20868)
   enzyme: ABC-type oligomycin transporter, encoded by YOR1 (YGR281W)
- ATP [in] + H2O [in] + Na+ [in] => ADP [in] + phosphate [in] + Na+ [out] + H+ [in] (EC 7.2.2.4, 7.2.2.3; RXN-17739; location: out to in, plasma membrane (sensu Fungi))
   enzyme: Na+-exporting P-type ATPase, encoded by ENA5 (YDR038C), ENA2 (YDR039C)
   enzyme: P-type Na+ transporter, encoded by ENA1 (YDR040C); evidence: experimental, PMID 7727500, 1657642
- ATP [in] + H2O [in] + 3 H+ [in] <=> ADP [in] + phosphate [in] + 4 H+ [out] (EC 7.1.2.2; ATPSYN-RXN)
   enzyme: V-ATPase, gene not recorded
   enzyme: ATP synthase, gene not recorded
- H+ [in] + ATP [in] + H2O [in] => 2 H+ [out] + ADP [in] + phosphate [in] (EC 7.1.2.1; 3.6.3.6-RXN; location: out to in, plasma membrane (sensu Fungi))
   enzyme: H+-exporting P2-type ATPase, encoded by PMA2 (YPL036W)
   enzyme: H+-ATPase, encoded by PMA1 (YGL008C); cofactors: Mg2+; inhibited by dicyclohexylcarbodiimide, Cu2+, vanadate; evidence: experimental, PMID 2906717
- ATP [in] + a xenobiotic [in] + H2O [in] => ADP [in] + phosphate [in] + a xenobiotic [out] (EC 7.6.2.2; 3.6.3.44-RXN)
   enzyme: Pleiotropic Drug Resistance, encoded by PDR8 (YLR266C)
- Cd2+ [in] + ATP [in] + H2O [in] => Cd2+ [out] + ADP [in] + phosphate [in] + H+ [in] (EC 7.2.2.21; 3.6.3.3-RXN; location: out to in, plasma membrane (sensu Fungi), vacuolar membrane)
   enzyme: P-type ATPase cadmium transporter, encoded by YPK9 (YOR291W)
   enzyme: Cd2+-exporting ATPase, encoded by PCA1 (YBR295W)
- a phospholipid [out] + ATP [in] + H2O [in] => a phospholipid [in] + ADP [in] + phosphate [in] + H+ [in] (EC 7.6.2.1; 3.6.3.1-RXN; location: out to in, plasma membrane (sensu Fungi), golgi lum fun cco cytosol)
   enzyme: phospholipid flippase, gene not recorded (protein CPX-1026)
   enzyme: P-type phospholipid transporter, encoded by NEO1 (YIL048W)
